STRADB (Homo sapiens): relations recorded in Comparative Toxicogenomics Database
Pathway Commons computed the links between genes from records about chemicals. Many just mean that two genes share a chemical or a treatment in the cited papers.

STRADB is affected by (-)-epigallocatechin 3-gallate [PMID 22079256]; CGP 52608 [PMID 28238834]; N(alpha)-methyl-L-tryptophan [PMID 31054353]; aflatoxin B1 [PMID 27153756]; all-trans-retinoic acid [PMID 33167477]; aristolochic acid A [PMID 33212167]; benzo[a]pyrene [PMID 27901495]; cadmium atom [PMID 35301059]; caffeine [PMID 35688186]; cannabidiol [PMID 27714895]; cisplatin [PMID 27392435]; copper(II) sulfate [PMID 19549813]; doxorubicin [PMID 29803840]; hydrogen peroxide [PMID 18951874]; leflunomide [PMID 28988120]; methylmercury chloride [PMID 28001369]; ozone [PMID 35430440]; potassium chromate [PMID 22079256]; sunitinib [PMID 31533062]; temozolomide [PMID 31758290].
STRADB is in a complex with RORA.